apt
Escherichia coli K-12 MG1655, RegulonDB 14.5

Location: 491412-491963, forward strand
Promoter sequences: the transcription start is the capital letter

Genes in order:
1. apt (b0469): adenine phosphoribosyltransferase

Transcription units:
- apt, from promoter aptp (sigma70), start -102 from apt, sequence aaagcactgaagcacaacaatcgcagttgcaattattgcgtacagccagtacattctggcGttttcgagcacaggcgcagg. Weak evidence, PMID 3527873.
